Pathway figure: MOFs for stimulating osteogenesis
Paper: Functionalized metal-organic framework and MOF-derived materials for bone regeneration applications. Yuesen Fan, et al. Front Bioeng Biotechnol. 2025;13(NA). PMC12425977, F4
Possible Homo sapiens genes, matched automatically to the figure's text: CXCR4, GLA, CAT

Caption: Mechanisms of MOFs for stimulating osteogenesis. (a) CM-miR-21-m@MOF release miR-21-m, activating the PI3K-AKT signaling pathway to regulate osteogenesis and angiogenesis. Reproduced with permission (Jiang et al., 2024). Copyright 2024, Acta Materialia Inc., published by Elsevier Ltd. (b) The compound CaCO3@ZIF@Mo-TA controls intracellular oxidative stress, eradicates excess free radicals, and generates free calcium ions that help repair and regenerate bone tissue associated with arthritis. Reproduced under the terms of the CC-BY license (Tan et al., 2025). Copyright 2025, The Author(s), published by Springer Nature. (c) Zn ions from ZIF-8 took the opportunity to react with the bacterial membrane, leading to its inactivation for bone repair. Reproduced with permission (Yang Y. et al., 2022). Copyright 2022, American Chemical Society
